# C1x-C1x:C5x+*-*+O7x:C1x-C1x; C5x-C7x:C1x+*-*+O7x:C1y+O5x-C1y+O6a
KEGG reaction class RC01550 (atom-type changes at the reaction centre, the different atoms and the matched atoms)

Substrate-product pairs
2-Hydroxycyclohexan-1-one / 1-Oxa-2-oxo-3-hydroxycycloheptane

Reactions
NADPH + 2-Hydroxycyclohexan-1-one + H+ + Oxygen <=> NADP+ + 1-Oxa-2-oxo-3-hydroxycycloheptane + H2O (R06622)

Pathways
Microbial metabolism in diverse environments (rn01120)

Orthologs
cyclohexanone monooxygenase [EC:1.14.13.22] (K03379)
